Organism: Mus musculus
Source: miRTarBase
Content: experimentally tested microRNA to target interactions; genes are those of the organism named

Repressed targets with strong evidence (2):
- Dera (deoxyribose-phosphate aldolase): Luciferase reporter assay, qRT-PCR, Other; PMID 21305051
- Nusap1 (nucleolar and spindle associated protein 1): Luciferase reporter assay, qRT-PCR, Other; PMID 21305051

Weak evidence from HITS-CLIP聽, PMID 24038734 (27):
Arhgef9, Cd93, Cdh6, Dnajc6, Ehd3, Fhl2, Foxn3, Gli2, Hps3, Igf1, Itga11, Katnal1, Kcnq5, Map1b, Matcap1, Mcm8, Mitf, Myo1f, Nav1, Prkcb, Reep5, Runx1t1, Scn1a, Synpo, Tmem106b,
Zfp618, Zswim1

microRNA: hsa-miR-574-5p
